Aluminum Chloride
Bos taurus, Comparative Toxicogenomics Database, MeSH D000077410

Aluminum Chloride results in decreased susceptibility to protein:
- PTH (PMID 2153849)

Interactions in context:
- Aluminum Chloride inhibits the reaction [PTH protein affects the abundance of Cyclic AMP] (PMID 2153849)
